# hsa-miR-1227-3p

Organism: Homo sapiens
Source: miRTarBase
Content: experimentally tested microRNA to target interactions; genes are those of the organism named

Weak evidence from CLASH, PMID 23622248 (15):
- ACTG1 (actin gamma 1)
- ANAPC5 (anaphase promoting complex subunit 5)
- BTBD3 (BTB domain containing 3)
- CCT4 (chaperonin containing TCP1 subunit 4)
- CDC123 (cell division cycle 123)
- FAM3C (FAM3 metabolism regulating signaling molecule C)
- KMT2A (lysine methyltransferase 2A)
- LAMP1 (lysosome associated membrane protein 1)
- MTFR1 (mitochondrial fission regulator 1)
- RPSA (ribosomal protein SA)
- SPNS1 (SPNS lysolipid transporter 1, lysophospholipid)
- TRPM5 (transient receptor potential cation channel subfamily M member 5)
- TSC22D2 (TSC22 domain family member 2)
- TXLNA (taxilin alpha)
- VWA8 (von Willebrand factor A domain containing 8)

Weak evidence from HITS-CLIP, PMID 19536157 (3):
- NMNAT1 (nicotinamide nucleotide adenylyltransferase 1)
- LETM2 (leucine zipper and EF-hand containing transmembrane protein 2)
- CDS2 (CDP-diacylglycerol synthase 2)

Weak evidence from HITS-CLIP, PMID 21572407 (2):
- DNAJC18 (DnaJ heat shock protein family (Hsp40) member C18)
- TIPE1 (TNF alpha induced protein 8 like 1)

Weak evidence from HITS-CLIP, PMID 23313552 (35):
- ADH5 (alcohol dehydrogenase 5 (class III), chi polypeptide)
- AFF3 (ALF transcription elongation factor 3)
- ATP13A4 (ATPase 13A4)
- C21orf58 (chromosome 21 open reading frame 58)
- C5AR2 (complement C5a receptor 2)
- CCDC38 (coiled-coil domain containing 38)
- CFAP97D1 (CFAP97 domain containing 1)
- CHST6 (carbohydrate sulfotransferase 6)
- DDX19B (DEAD-box helicase 19B)
- FAHD1 (FAH domain containing oxaloacetate decarboxylase 1)
- FAM234B (family with sequence similarity 234 member B)
- HAVCR1 (hepatitis A virus cellular receptor 1)
- HSD17B12 (hydroxysteroid 17-beta dehydrogenase 12)
- IGSF9B (immunoglobulin superfamily member 9B)
- IRGQ (immunity related GTPase Q)
- LYPD3 (LY6/PLAUR domain containing 3)
- LYRM7 (LYR motif containing 7)
- MOGAT1 (monoacylglycerol O-acyltransferase 1)
- MPLKIP (M-phase specific PLK1 interacting protein)
- NLRP9 (NLR family pyrin domain containing 9)
- NQO2 (N-ribosyldihydronicotinamide:quinone dehydrogenase 2)
- PDK3 (pyruvate dehydrogenase kinase 3)
- PPIL6 (peptidylprolyl isomerase like 6)
- QNG1 (Q-nucleotide N-glycosylase 1)
- REL (REL proto-oncogene, NF-kB subunit)
- RHOH (ras homolog family member H)
- SIX4 (SIX homeobox 4)
- SLC66A1 (solute carrier family 66 member 1)
- SPATA2 (spermatogenesis associated 2)
- TFRC (transferrin receptor)
- TIPIN (TIMELESS interacting protein)
- ZBTB8B (zinc finger and BTB domain containing 8B)
- ZNF101 (zinc finger protein 101)
- ZNF749 (zinc finger protein 749)
- ZYG11A (zyg-11 family member A, cell cycle regulator)

Weak evidence from HITS-CLIP, PMID 23706177 (6):
CEP20, GSR, LRTOMT, NUP205, PABPC1, TRIM68

Weak evidence from HITS-CLIP, PMID 23824327 (30):
ACAD8, ADAMTS4, AMER3, ATG2A, BTG1, CHEK1, CSE1L, FKBP9, GOLGA2, NRXN3, PCLAF, PDCL3, PHLDA3, PRKD2, PRR13, RBM22, RDH13, RPL27A, RPL7L1, SEC63, SLC2A6, TACR2, TIMM29, TRAPPC2, UGGT1,
UGT8, WNT2B, XKR4, ZC3H12B, ZDHHC24

Weak evidence from HITS-CLIP, PMID 24906430 (3):
- NOP14 (NOP14 nucleolar protein)
- TANGO2 (transport and golgi organization 2 homolog)
- RRP36 (ribosomal RNA processing 36)

Weak evidence from HITS-CLIP, PMID 27418678 (4):
HSBP1, SSBP2, ZNF730, SLC1A5

Weak evidence from PAR-CLIP, PMID 20371350 (4):
FAM229B G3BP1 RPS14 SEPHS1

Weak evidence from PAR-CLIP, PMID 21572407 (3):
GON7, MYLIP, SSTR2

Weak evidence from PAR-CLIP, PMID 22012620 (7):
MTPAP NME6 RAB32 RIC8A RNF6 SLC9A7 TMC7

Weak evidence from PAR-CLIP, PMID 22100165 (7):
MOB3B, DENND4C, COXFA4P1, TRDMT1, UBASH3B, INSL4, HOXA1

Weak evidence from PAR-CLIP, PMID 22291592 (2):
- TMEM67 (transmembrane protein 67)
- GLCCI1 (glucocorticoid induced 1)

Weak evidence from PAR-CLIP, PMID 23446348 (4):
GSG1 HINFP RNF11 TCF23

Weak evidence from PAR-CLIP, PMID 23592263 (19):
- TTLL1 (TTL family tubulin polyglutamylase complex subunit L1)
- DNAL1 (dynein axonemal light chain 1)
- MDM4 (MDM4 regulator of p53)
- NT5DC3 (5'-nucleotidase domain containing 3)
- LSM1 (LSM1 homolog, mRNA degradation associated)
- POTEM (POTE ankyrin domain family member M)
- GNB1 (G protein subunit beta 1)
- C3 (complement C3)
- DDX4 (DEAD-box helicase 4)
- POTEG (POTE ankyrin domain family member G)
- OTULINL (OTU deubiquitinase with linear linkage specificity like)
- MRPS14 (mitochondrial ribosomal protein S14)
- TMPPE (transmembrane protein with metallophosphoesterase domain)
- MARVELD2 (MARVEL domain containing 2)
- RBBP8 (RB binding protein 8, endonuclease)
- AHR (aryl hydrocarbon receptor)
- DDX3X (DEAD-box helicase 3 X-linked)
- SETD3 (SET domain containing 3, actin N3(tau)-histidine methyltransferase)
- CALM2 (calmodulin 2)

Weak evidence from PAR-CLIP, PMID 23708386 (3):
- NDUFC2-KCTD14 (NDUFC2-KCTD14 readthrough)
- NOL10 (nucleolar protein 10)
- RASSF2 (Ras association domain family member 2)

Weak evidence from PAR-CLIP, PMID 26701625 (25):
ATG12 ATP8B2 BAK1 CBS CD226 CD3G CDCP1 DCPS DDOST GUF1 HCAR1 MTX3 PCDHB16 PCNP PIGO SH3GL1 SLC36A2 SLX4 SPEM1 SRSF1 USP22 WDR5B WHAMM ZCCHC4 ZNF726

Weak evidence from PAR-CLIP, PMID 27292025 (39):
- IBA57 (iron-sulfur cluster assembly factor IBA57)
- GLB1L3 (galactosidase beta 1 like 3)
- C15orf40 (chromosome 15 open reading frame 40)
- TLCD2 (TLC domain containing 2)
- LRRD1 (leucine rich repeats and death domain containing 1)
- APOBEC3F (apolipoprotein B mRNA editing enzyme catalytic subunit 3F)
- RPL18A (ribosomal protein L18a)
- ZNF100 (zinc finger protein 100)
- RESF1 (retroelement silencing factor 1)
- THOC5 (THO complex subunit 5)
- SLC12A8 (solute carrier family 12 member 8)
- HMGN2 (high mobility group nucleosomal binding domain 2)
- MMS22L (MMS22 like, DNA repair protein)
- C6orf141 (chromosome 6 open reading frame 141)
- SYNJ2BP (synaptojanin 2 binding protein)
- KLF2 (KLF transcription factor 2)
- SLC25A15 (solute carrier family 25 member 15)
- ATF7IP (activating transcription factor 7 interacting protein)
- ETV7 (ETS variant transcription factor 7)
- QPCTL (glutaminyl-peptide cyclotransferase like)
- LIPH (lipase H)
- STEAP2 (STEAP2 metalloreductase)
- HAUS3 (HAUS augmin like complex subunit 3)
- FAM241A (family with sequence similarity 241 member A)
- RNF115 (ring finger protein 115)
- OCIAD2 (OCIA domain containing 2)
- PRPS1 (phosphoribosyl pyrophosphate synthetase 1)
- PPM1K (protein phosphatase, Mg2+/Mn2+ dependent 1K)
- EMC1 (ER membrane protein complex subunit 1)
- MAGI3 (membrane associated guanylate kinase, WW and PDZ domain containing 3)
- RNF125 (ring finger protein 125)
- MYOM2 (myomesin 2)
- ALDOA (aldolase, fructose-bisphosphate A)
- MSMO1 (methylsterol monooxygenase 1)
- FYTTD1 (forty-two-three domain containing 1)
- C1GALT1C1 (C1GALT1 specific chaperone 1)
- RILPL1 (Rab interacting lysosomal protein like 1)
- PPIL4 (peptidylprolyl isomerase like 4)
- SLC30A4 (solute carrier family 30 member 4)
